Ganglioside GP1c alpha

SwissLipids class SLM:000782006.
Synonyms: N-acetyl-alpha-neuraminosyl-(2->3)-beta-D-galactosyl-(1->3)-[N-acetyl-alpha-neuraminosyl-(2->6)]-N-acetyl-beta-D-galactosaminyl-(1->4)-[N-acetyl-alpha-neuraminosyl-(2->8)-N-acetyl-alpha-neuraminosyl-(2->8)-N-acetyl-alpha-neuraminosyl-(2->3)]-beta-D-galactosyl-(1->4)-beta-D-glucosyl-(1<->1')-ceramide(5-)  
Parent class: Ganglioside
Formula: C85H130N7O63R2
SMILES: [C@]1(O[C@]([C@@H]([C@H](C1)O)NC(C)=O)([C@@H]([C@H](O)CO)O)[H])(O[C@H]2[C@H]([C@H](O[C@H]([C@@H]2O)O[C@@H]3[C@H]([C@H](O[C@@H]4[C@H](O[C@]5(O[C@]([C@@H]([C@H](C5)O)NC(C)=O)([C@@H]([C@H](O[C@]6(O[C@]([C@@H]([C@H](C6)O)NC(C)=O)([C@@H]([C@@H](CO)O[C@]7(O[C@]([C@@H]([C@H](C7)O)NC(C)=O)([C@@H]([C@@H](CO)O)O)[H])C(=O)[O-])O)[H])C(=O)[O-])CO)O)[H])C([O-])=O)[C@H]([C@H](O[C@@H]8[C@H](O[C@@H](OC[C@@H]([C@@H](*)O)NC(=O)*)[C@@H]([C@H]8O)O)CO)O[C@@H]4CO)O)O[C@H](CO[C@]9(O[C@]([C@@H]([C@H](C9)O)NC(C)=O)([C@@H]([C@@H](CO)O)O)[H])C(=O)[O-])[C@@H]3O)NC(C)=O)CO)O)C([O-])=O
ChEBI: CHEBI:141697
Subclasses: Ganglioside GP1c alpha (d18:1(4E)); Ganglioside GP1c alpha(d18:0); Ganglioside GP1c alpha(t18:0); Ganglioside GP1c alpha(d20:0); Ganglioside GP1c alpha(d20:1(4E))